Reaction: diphosphate + (R)-axinyssene = (2E,6E,10E)-geranylgeranyl diphosphate
Mass and charge balanced.
Compounds:
- diphosphate (MNXM11; chebi:33019), HO7P2, charge -3, SMILES [H]OP(=O)([O-])OP(=O)([O-])[O-]
- (R)-axinyssene (MNXM1378661; chebi:194194), C20H32, charge 0, SMILES C=C(CC/C=C(\C)CCC=C(C)C)[C@H]1CC=C(C)CC1
- (2E,6E,10E)-geranylgeranyl diphosphate (MNXM728266; chebi:58756), C20H33O7P2, charge -3, SMILES CC(C)=CCC/C(C)=C/CC/C(C)=C/CC/C(C)=C/COP(=O)([O-])OP(=O)([O-])[O-]

The same reaction in each source database:
- KEGG: Geranylgeranyl diphosphate <=> (R)-Axinyssene + Diphosphate
- MetaCyc: geranylgeranyl diphosphate => (R)-axinyssene + diphosphate
- Rhea: (2E,6E,10E)-geranylgeranyl diphosphate = (R)-axinyssene + diphosphate

Names: geranylgeranyl-diphosphate diphosphate-lyase [(R)-axinyssene-forming]; (R)-axinyssene synthase
EC numbers: 4.2.3.209 ((R)-axinyssene synthase)
Source identifiers: KEGG R13102, MetaCyc RXN-23539, Rhea 75179
MetaNetX MNXR202235
